ModelSEED biochemistry: compounds

HCBD (cpd07974): formula C4Cl6, charge 0, mass 258.0; SMILES ClC(Cl)=C(Cl)C(Cl)=C(Cl)Cl; InChIKey RWNKSTSCBHKHTB-UHFFFAOYSA-N; synonyms Hexachloro-1,3-butadiene; Hexachlorobutadiene; KEGG C11091
Azocyclotin (cpd07975): formula C20H35N3Sn, charge 0, mass 436.0; SMILES c1nc[n]([Sn]([CH]2CCCCC2)([CH]2CCCCC2)[CH]2CCCCC2)n1; InChIKey ONHBDDJJTDTLIR-UHFFFAOYSA-N; KEGG C11092
Cyhexatin (cpd07976): formula C18H34OSn, charge 0, mass 385.0; SMILES [OH][Sn]([CH]1CCCCC1)([CH]1CCCCC1)[CH]1CCCCC1; InChIKey WCMMILVIRZAPLE-UHFFFAOYSA-M; KEGG C11093
Carfentrazone-ethyl (cpd07977): formula C15H14Cl2F3N3O3, charge 0, mass 411.0; SMILES CCOC(=O)C(Cl)Cc1cc(-n2nc(C)n(C(F)F)c2=O)c(F)cc1Cl; InChIKey MLKCGVHIFJBRCD-UHFFFAOYSA-N; KEGG C11094
FMC57020 (cpd07978): formula C12H14ClNO2, charge 0, mass 239.0; SMILES CC1(C)CON(Cc2ccccc2Cl)C1=O; InChIKey KIEDNEWSYUYDSN-UHFFFAOYSA-N; synonyms Clomazone; clomazone; dimethazone; KEGG C11095; MetaCyc CPD-15553
Croconazole (cpd07979): formula C18H15ClN2O, charge 0, mass 310.0; SMILES C=C(c1ccccc1OCc1cccc(Cl)c1)n1ccnc1; InChIKey WHPAGCJNPTUGGD-UHFFFAOYSA-N; KEGG C11096
F5231 (cpd07980): formula C12H14ClF2N5O3S, charge 0, mass 381.0; SMILES CCS(=O)(=O)Nc1cc(-n2nnn(CCCF)c2=O)c(F)cc1Cl; InChIKey FDNBWBAHQKZDSN-UHFFFAOYSA-N; KEGG C11097
Fenpyroximate (cpd07981): formula C24H27N3O4, charge 0, mass 421.0; SMILES Cc1nn(C)c(Oc2ccccc2)c1/C=N/OCc1ccc(C(=O)OC(C)(C)C)cc1; InChIKey YYJNOYZRYGDPNH-MFKUBSTISA-N; KEGG C11098
Raiser (cpd07982): formula C12H10Cl2F3NO, charge 0, mass 311.0; SMILES O=C1C(Cl)C(CCl)CN1c1cccc(C(F)(F)F)c1; InChIKey OQZCSNDVOWYALR-UHFFFAOYSA-N; synonyms Flurochloridone; KEGG C11100
HOG (cpd07984): formula C10H15NO7, charge 0, mass 261.0; SMILES Cc1cc(O[C@H]2O[C@H](CO)[C@@H](O)[C@H](O)[C@H]2O)no1; InChIKey MXURVUIFJOLZNZ-SVFDORGDSA-N; synonyms Hymexazol O-glucoside; KEGG C11102
Hymexazol (cpd07985): formula C4H4NO2, charge -1, mass 99.0; SMILES Cc1cc(=O)[n-]o1; InChIKey KGVPNLBXJKTABS-UHFFFAOYSA-M; KEGG C11103
HNG (cpd07986): formula C10H15NO7, charge 0, mass 261.0; SMILES Cc1cc(=O)n([C@H]2O[C@H](CO)[C@@H](O)[C@H](O)[C@H]2O)o1; InChIKey AJQPXMGLDMXYMI-HOQQJHGQSA-N; synonyms Hymexazol N-glucoside; KEGG C11104
HS (cpd07987): formula C4H4NO5S, charge -1, mass 178.0; SMILES Cc1cc(OS(=O)(=O)[O-])no1; InChIKey RQDUXWSGZLYVCI-UHFFFAOYSA-M; synonyms 5-Methyl-3-isoxazolyl sulfate; KEGG C11105
AAA (cpd07988): formula C4H7NO2, charge 0, mass 101.0; SMILES CC(=O)CC(N)=O; InChIKey GCPWJFKTWGFEHH-UHFFFAOYSA-N; synonyms 3-Oxobutanamide; Acetoacetamide; KEGG C11106
3-beta-D-Glucopyranuronosyloxy-5-methylisoxazole (cpd07989): formula C10H12NO8, charge -1, mass 274.0; SMILES Cc1cc(O[C@H]2O[C@H](C(=O)[O-])[C@@H](O)[C@H](O)[C@H]2O)no1; InChIKey VYCMOHPABBFZCR-CRKKBNSPSA-M; KEGG C11107
DBA (cpd07990): formula C4H9NO3, charge 0, mass 119.0; SMILES CC(O)C(O)C(N)=O; InChIKey LTMJJNPVAMLQGV-UHFFFAOYSA-N; synonyms (-)-erythro-(2R,3R)-Dihydroxybutylamide; (-)-erythro-(2R,3R)-dihydroxybutylamide; KEGG C11108
HBA (cpd07991): formula C4H9NO2, charge 0, mass 103.0; SMILES CC(O)CC(N)=O; InChIKey OOHIGOIEQKKEPK-UHFFFAOYSA-N; KEGG C11109
Imidacloprid (cpd07992): formula C9H10ClN5O2, charge 0, mass 255.0; SMILES O=[N+]([O-])[N-]C1=[NH+]CCN1Cc1ccc(Cl)nc1; InChIKey YRGOFIUGYDHEBI-UHFFFAOYSA-O; KEGG C11110
Isoprothiolane (cpd07993): formula C12H18O4S2, charge 0, mass 290.0; SMILES CC(C)OC(=O)C(C(=O)OC(C)C)=C1SCCS1; InChIKey UFHLMYOGRXOCSL-UHFFFAOYSA-N; KEGG C11111
Isoprothiolane sulfoxide (cpd07994): formula C12H18O5S2, charge 0, mass 306.0; SMILES CC(C)OC(=O)C(C(=O)OC(C)C)=C1SCCS1=O; InChIKey ZFQQZUBSEINSSR-UHFFFAOYSA-N; synonyms Propanedioic acid, 1,3-dithiolan-2-ylidene-, bis(1-methylethyl) ester, 5-oxide; KEGG C11112
Methaphenilene (cpd07995): formula C15H21N2S, charge 1, mass 261.0; SMILES C[NH+](C)CCN(Cc1cccs1)c1ccccc1; InChIKey LDYJXVUOVPVZKA-UHFFFAOYSA-O; KEGG C11113
Methapyrilene (cpd07996): formula C14H20N3S, charge 1, mass 262.0; SMILES C[NH+](C)CCN(Cc1cccs1)c1ccccn1; InChIKey HNJJXZKZRAWDPF-UHFFFAOYSA-O; KEGG C11114
5-Methyl-2-furfural (cpd07997): formula C6H6O2, charge 0, mass 110.0; SMILES Cc1ccc(C=O)o1; InChIKey OUDFNZMQXZILJD-UHFFFAOYSA-N; synonyms 5-Methyl-2-furaldehyde; KEGG C11115
Methylparabanic acid (cpd07998): formula C4H3N2O3, charge -1, mass 128.0; SMILES CN1C(=O)[N-]C(=O)C1=O; InChIKey MJJCZWPYKMGQHU-UHFFFAOYSA-M; synonyms 1-Methylparabanic acid; Imidazolidinetrione, methyl-; KEGG C11116
5-N-Methyloxaluric acid (cpd07999): formula C4H5N2O4, charge -1, mass 145.0; SMILES CNC(=O)NC(=O)C(=O)[O-]; InChIKey APOPSBQCJFDMQQ-UHFFFAOYSA-M; KEGG C11117
1-Methyl-2-pyrrolidinone (cpd08000): formula C5H9NO, charge 0, mass 99.0; SMILES CN1CCCC1=O; InChIKey SECXISVLQFMRJM-UHFFFAOYSA-N; synonyms N-methylpyrrolidone; N-Methyl-2-pyrrolidinone; N-Methylpyrrolidone; KEGG C11118; MetaCyc CPD-20950; reaction: 2 H2O + ATP + 1-Methyl-2-pyrrolidinone => ADP + Phosphate + H+ + 4-Methylaminobutyrate (rxn46732)
N-Nitrosothiazolidine (cpd08001): formula C3H6N2OS, charge 0, mass 118.0; SMILES O=NN1CCSC1; InChIKey PROHBUGJUQHONA-UHFFFAOYSA-N; synonyms 3-Nitrosothiazolidine; N-Nitroso-1,3-thiazolidine; KEGG C11119
Rilmenidine (cpd08002): formula C10H17N2O, charge 1, mass 181.0; SMILES C1COC(=[NH+]C(C2CC2)C2CC2)N1; InChIKey CQXADFVORZEARL-UHFFFAOYSA-O; synonyms Oxaminozoline; KEGG C11120
Propiconazole (cpd08003): formula C15H17Cl2N3O2, charge 0, mass 341.0; SMILES CCCC1COC(Cn2cncn2)(c2ccc(Cl)cc2Cl)O1; InChIKey STJLVHWMYQXCPB-UHFFFAOYSA-N; synonyms banner; desmel; tilt; KEGG C11121; MetaCyc CPD-14540
DTP (cpd08004): formula C12H9Cl2N2O2, charge -1, mass 284.0; SMILES Cc1[n-]n(C)c(=O)c1C(=O)c1ccc(Cl)cc1Cl; InChIKey XLDXIMZNPPNBFA-UHFFFAOYSA-M; synonyms (2,4-Dichlorophenyl)(5-hydroxy-1,3-dimethyl-1H-pyrazol-4- yl)methanone; (2,4-Dichlorophenyl)(5-hydroxy-1,3-dimethyl-1H-pyrazol-4-yl)methanone; 4-(2,4-Dichlorobenzoyl)-1,3-dimethyl-5-hydroxypyrazole; KEGG C11122
Pyrazolate (cpd08005): formula C19H16Cl2N2O4S, charge 0, mass 438.0; SMILES Cc1ccc(S(=O)(=O)Oc2c(C(=O)c3ccc(Cl)cc3Cl)c(C)nn2C)cc1; InChIKey ASRAWSBMDXVNLX-UHFFFAOYSA-N; synonyms 4-(2,4-Dichlorobenzoyl)-1,3-dimethyl-5-pyrazolyl p-toluenesulfonate; KEGG C11123
KWG4168 (cpd08006): formula C18H36NO2, charge 1, mass 298.0; SMILES CCC[NH+](CC)CC1COC2(CCC(C(C)(C)C)CC2)O1; InChIKey PUYXTUJWRLOUCW-UHFFFAOYSA-O; synonyms Spiroxamine; KEGG C11124
F6285 (cpd08007): formula C11H10Cl2F2N4O3S, charge 0, mass 386.0; SMILES Cc1nn(-c2cc(NS(C)(=O)=O)c(Cl)cc2Cl)c(=O)n1C(F)F; InChIKey OORLZFUTLGXMEF-UHFFFAOYSA-N; synonyms Sulfentrazone; KEGG C11125
Tebufenpyrad (cpd08008): formula C18H24ClN3O, charge 0, mass 333.0; SMILES CCc1nn(C)c(C(=O)NCc2ccc(C(C)(C)C)cc2)c1Cl; InChIKey ZZYSLNWGKKDOML-UHFFFAOYSA-N; synonyms 1H-Pyrazole-5-carboxamide, 4-chloro-N-((4-(1,1-dimethylethyl)phenyl)methyl)-3-ethyl-1-methyl-; KEGG C11126
Triadimenol (cpd08009): formula C14H18ClN3O2, charge 0, mass 295.0; SMILES CC(C)(C)C(O)C(Oc1ccc(Cl)cc1)n1cncn1; InChIKey BAZVSMNPJJMILC-UHFFFAOYSA-N; KEGG C11127
2,4,5-Tribromo-1-(4-chlorobenzoyl)imidazole (cpd08010): formula C10H4Br3ClN2O, charge 0, mass 443.0; SMILES O=C(c1ccc(Cl)cc1)n1c(Br)nc(Br)c1Br; InChIKey OTPRLPCKQDZVGR-UHFFFAOYSA-N; KEGG C11128
2-Methoxy-estradiol-17beta 3-glucuronide (cpd08013): formula C25H33O9, charge -1, mass 477.0; SMILES COc1cc2c(cc1O[C@@H]1O[C@H](C(=O)[O-])[C@@H](O)[C@H](O)[C@H]1O)CC[C@@H]1[C@@H]2CC[C@]2(C)[C@@H](O)CC[C@@H]12; InChIKey LLCPFVIBUZJITJ-GVEMAFOVSA-M; synonyms (17beta)-17-hydroxy-2-methoxyestra-1,3,5(10)-trien-3-yl beta-D-glucopyranosiduronate; 17beta-hydroxy-2-methoxyestra-1,3,5(10)-trien-3-yl beta-D-glucopyranosiduronate; 2-MeOE2 3G(1-); 2-methoxy-17beta-estradiol 3-O-(beta-D-glucuronate); 2-methoxy-17beta-estradiol 3-O-glucuronide(1-); 2-methoxy-17beta-estradiol 3-beta-D-glucuronide(1-); 2-methoxy-17beta-estradiol 3-beta-glucuronide(1-); 2-methoxy-17beta-estradiol 3-glucosiduronate; KEGG C11131; ChEBI 136974; reaction: UDPglucuronate + 2-Methoxyestradiol-17beta => UDP + H+ + 2-Methoxy-estradiol-17beta 3-glucuronide (rxn03026)
Androsterone glucuronide (cpd08017): formula C25H37O8, charge -1, mass 465.0; SMILES C[C@]12CC[C@@H](O[C@@H]3O[C@H](C(=O)[O-])[C@@H](O)[C@H](O)[C@H]3O)C[C@@H]1CC[C@@H]1[C@@H]2CC[C@]2(C)C(=O)CC[C@@H]12; InChIKey VFUIRAVTUVCQTF-BSOWLZGZSA-M; synonyms Androsterone 3-glucuronide; KEGG C11135; BiGG andrstrnglc; reaction: UDPglucuronate + Androsterone <=> UDP + H+ + Androsterone glucuronide (rxn01795)
(+)-Atherospermoline (cpd08019): formula C36H40N2O6, charge 2, mass 596.0; SMILES COc1cc2c3cc1Oc1c(O)c(OC)cc4c1[C@H](Cc1ccc(O)c(c1)Oc1ccc(cc1)C[C@@H]3[NH+](C)CC2)[NH+](C)CC4; InChIKey XGEAUXVPBXUBKN-NSOVKSMOSA-P; KEGG C11141
Dimethyl ether (cpd08022): formula C2H6O, charge 0, mass 46.0; SMILES COC; InChIKey LCGLNKUTAGEVQW-UHFFFAOYSA-N; synonyms DME; Methoxymethane; KEGG C11144
Methylmercury chloride (cpd08024): formula CH3ClHg, charge 0, mass 251.0; SMILES [CH3][Hg][Cl]; InChIKey BABMCXWQNSQAOC-UHFFFAOYSA-M; synonyms methylmercuric chloride; KEGG C11146; MetaCyc CPD-8865
Fluoromethane (cpd08025): formula CH3F, charge 0, mass 34.0; SMILES CF; InChIKey NBVXSUQYWXRMNV-UHFFFAOYSA-N; synonyms Methyl fluoride; KEGG C11147
Phenylmercury acetate (cpd08029): formula C8H8HgO2, charge 0, mass 337.0; SMILES CC(=O)[O][Hg][c]1ccccc1; InChIKey XEBWQGVWTUSTLN-UHFFFAOYSA-M; synonyms (acetato-O)phenylmercury; (aceto)phenylmercury; (acetoxymercuri)benzene; (acetoxymercurio)-benzene; acetoxyphenylmercury; mercuriphenyl acetate; phenomercuric acetate; phenylmercuric acetate; KEGG C11151; MetaCyc CPD-901; reaction: Acetate + Hg2+ + Benzene => H+ + Phenylmercury acetate (rxn20744)
VM-26 (cpd08031): formula C32H32O13S, charge 0, mass 656.0; SMILES COc1cc([C@@H]2c3cc4c(cc3[C@@H](OC3O[C@@H]5COC(c6cccs6)O[C@H]5[C@H](O)[C@H]3O)[C@H]3COC(=O)[C@H]23)OCO4)cc(OC)c1O; InChIKey NRUKOCRGYNPUPR-ZVYBSHBNSA-N; synonyms Teniposide; KEGG C11153
Trimetrexate (cpd08032): formula C19H24N5O3, charge 1, mass 370.0; SMILES COc1cc(NCc2ccc3[nH+]c(N)nc(N)c3c2C)cc(OC)c1OC; InChIKey NOYPYLRCIDNJJB-UHFFFAOYSA-O; KEGG C11154
Propyl gallate (cpd08033): formula C10H12O5, charge 0, mass 212.0; SMILES CCCOC(=O)c1cc(O)c(O)c(O)c1; InChIKey ZTHYODDOHIVTJV-UHFFFAOYSA-N; synonyms n-propyl gallate; gallic acid propyl ester; n-Propyl gallate; n-propyl-gallate; propyl 3,4,5-trihydroxybenzoate; KEGG C11155; MetaCyc CPD-6542
Triadimefon (cpd08034): formula C14H16ClN3O2, charge 0, mass 293.0; SMILES CC(C)(C)C(=O)C(Oc1ccc(Cl)cc1)n1cncn1; InChIKey WURBVZBTWMNKQT-UHFFFAOYSA-N; KEGG C11156
Topotecan (cpd08035): formula C23H24N3O5, charge 1, mass 422.0; SMILES CC[C@@]1(O)C(=O)OCc2c1cc1n(c2=O)Cc2cc3c(C[NH+](C)C)c(O)ccc3nc2-1; InChIKey UCFGDBYHRUNTLO-QHCPKHFHSA-O; KEGG C11158; MetaCyc CPD-21278
Tiron (cpd08036): formula C6H4Na2O8S2, charge 0, mass 268.0; SMILES O=S(=O)([O-])c1cc(O)c(O)c(S(=O)(=O)[O-])c1.[Na+].[Na+]; InChIKey ISWQCIVKKSOKNN-UHFFFAOYSA-L; synonyms 1,2-Dihydroxybenzene-3,5-disulfonic acid disodium salt; 1,2-dihydroxybenzene-3,5-disulfonic acid disodium salt; 1,3-benzenedisulfonic acid, 4,5-dihydroxy-, disodium salt; 3,5-disulfocatechol disodium salt; 4,5-dihydroxy-m-benzenedisulfonic acid disodium salt; Tiferron; disodium 4,5-dihydroxy-m-benzenedisulfonate; disodium 4,5-dihydroxybenzene-1,3-disulfonate; KEGG C11159; MetaCyc TIRON
Thiram (cpd08037): formula C6H12N2S4, charge 0, mass 240.0; SMILES CN(C)C(=S)SSC(=S)N(C)C; InChIKey KUAZQDVKQLNFPE-UHFFFAOYSA-N; synonyms Tetramethylthioperoxydicarbonic diamide; KEGG C11160
Homidium bromide (cpd08038): formula C21H20BrN3, charge 0, mass 80.0; SMILES CCn1c2cc(=[NH2+])ccc-2c2ccc(N)cc2c1-c1ccccc1.[Br-]; InChIKey ZMMJGEGLRURXTF-UHFFFAOYSA-N; synonyms Ethidium bromide; KEGG C11161
5'-Methoxyhydnocarpin-D (cpd08039): formula C26H21O10, charge -1, mass 494.0; SMILES COc1cc([C@H]2Oc3cc(-c4cc(=O)c5c(O)cc([O-])cc5o4)cc(OC)c3O[C@@H]2CO)ccc1O; InChIKey NIOAGUZTTGFPGK-ILBGXUMGSA-M; KEGG C11162
INF271 (cpd08040): formula C18H16N2O2, charge 0, mass 292.0; SMILES COc1ccccc1NC(=O)Nc1ccc2ccccc2c1; InChIKey ISADADAHPHHLEM-UHFFFAOYSA-N; synonyms N-(2-Methoxyphenyl)-N'-(2-naphtyl)urea; KEGG C11163